MNXR178547: RXN2GG-5251.c

Reaction: hederagenin (MNXM105510) = CPD2GG-5266 (MNXM507085)
Not balanced or not checked.
EC numbers: 1.14.-.-

The same reaction in each source database:
- ModelSEED rxn28827 (RXN2GG-5251.c): CPD2GG-5266 = (3-beta,4-alpha)-3,23-Dihydroxyolean-12-en-28-oic acid
